Curated chemical-gene interactions, Comparative Toxicogenomics Database
Organism: organism not stated

Interactions in context:
- the compound binds to and results in increased activity of OPRM1 protein (PMID 10988119)

Compound: endomorphin 2 (MeSH C105294)
